Subunit: HAS3
Organism: Homo sapiens

Complexes listed under this subunit:
1. HT_SC_Cluster270: HAS3, COX20, HAS2, HAS1 [Compleat]
2. HAS2-HAS3: HAS3, HAS2 [CORUM, ComplexPortal; PMID 14755292, 26474840, 25795779]
3. HAS3 hyaluronan biosynthesis complex: HAS3 x2 [ComplexPortal; PMID 14755292, 26474840, 25795779]
4. HAS1-HAS3 hyaluronan biosynthesis complex: HAS3, HAS1 [ComplexPortal; PMID 14760721, 14755292, 26474840, 25795779]